Organism: Mus musculus

Receptors in cell-cell communication lists:
1. Gria1 (Glutamate receptor 1): listed by CellChatDB v2; Glutamate signalling; non-protein signaling; PMID 24155668, 14612154
2. Gria2 (Glutamate receptor 2): listed by CellChatDB v2; Glutamate signalling; non-protein signaling; PMID 24155668, 14612154
3. Gria3 (Glutamate receptor 3): listed by CellChatDB v2; Glutamate signalling; non-protein signaling; PMID 24155668, 14612154
4. Gria4 (Glutamate receptor 4): listed by CellChatDB v2; Glutamate signalling; non-protein signaling; PMID 24155668, 14612154
5. Grik1 (Glutamate receptor ionotropic, kainate 1): listed by CellChatDB v2; Glutamate signalling; non-protein signaling; PMID 24155668, 14612154
6. Grik1+Grik4: listed by CellChatDB v2; Glutamate signalling; non-protein signaling; PMID 24155668, 31776169, 32594024
7. Grik1+Grik5: listed by CellChatDB v2; Glutamate signalling; non-protein signaling; PMID 24155668, 31776169, 32594024
8. Grik2 (Glutamate receptor ionotropic, kainate 2): listed by CellChatDB v2; Glutamate signalling; non-protein signaling; PMID 24155668, 14612154
9. Grik2+Grik4: listed by CellChatDB v2; Glutamate signalling; non-protein signaling; PMID 24155668, 31776169, 32594024
10. Grik2+Grik5: listed by CellChatDB v2; Glutamate signalling; non-protein signaling; PMID 24155668, 31776169, 32594024
11. Grik3 (Glutamate receptor ionotropic, kainate 3): listed by CellChatDB v2; Glutamate signalling; non-protein signaling; PMID 24155668, 14612154
12. Grik3+Grik4: listed by CellChatDB v2; Glutamate signalling; non-protein signaling; PMID 24155668, 31776169, 32594024
13. Grik3+Grik5: listed by CellChatDB v2; Glutamate signalling; non-protein signaling; PMID 24155668, 31776169, 32594024
14. Grin1+Grin2a: listed by CellChatDB v2; Glutamate signalling; non-protein signaling; PMID 24155668, 31776169, 32594024
15. Grin1+Grin2b: listed by CellChatDB v2; Glutamate signalling; non-protein signaling; PMID 24155668, 31776169, 32594024
16. Grin1+Grin2c: listed by CellChatDB v2; Glutamate signalling; non-protein signaling; PMID 24155668, 31776169, 32594024
17. Grin1+Grin2d: listed by CellChatDB v2; Glutamate signalling; non-protein signaling; PMID 24155668, 31776169, 32594024
18. Grm1 (Metabotropic glutamate receptor 1): listed by CellChatDB v2; Glutamate signalling; non-protein signaling; PMID 24155668, 14612154
19. Grm2 (Metabotropic glutamate receptor 2): listed by CellChatDB v2; Glutamate signalling; non-protein signaling; PMID 24155668, 14612154
20. Grm3 (Metabotropic glutamate receptor 3): listed by CellChatDB v2; Glutamate signalling; non-protein signaling; PMID 24155668, 14612154
21. Grm4 (Metabotropic glutamate receptor 4): listed by CellChatDB v2; Glutamate signalling; non-protein signaling; PMID 24155668, 14612154
22. Grm5 (Metabotropic glutamate receptor 5): listed by CellChatDB v2; Glutamate signalling; non-protein signaling; PMID 24155668, 14612154
23. Grm6 (Metabotropic glutamate receptor 6): listed by CellChatDB v2; Glutamate signalling; non-protein signaling; PMID 24155668, 14612154
24. Grm7 (Metabotropic glutamate receptor 7): listed by CellChatDB v2; Glutamate signalling; non-protein signaling; PMID 24155668, 14612154
25. Grm8 (Metabotropic glutamate receptor 8): listed by CellChatDB v2; Glutamate signalling; non-protein signaling; PMID 24155668, 14612154

Ligand: Slc1a1+Gls